RHEA:37471: isovaleryl-homoserine lactone synthase

Enzyme classification: EC 2.3.1.228, isovaleryl-homoserine lactone synthase
Equation: 3-methylbutanoyl-CoA + S-adenosyl-L-methionine = N-isovaleryl-L-homoserine lactone + S-methyl-5'-thioadenosine + CoA + H(+)
Left side:
- 3-methylbutanoyl-CoA [isovaleryl-CoA(4−)]: CHEBI:57345; formula C26H40N7O17P3S, charge -4; SMILES CC(C)CC(=O)SCCNC(=O)CCNC(=O)[C@H](O)C(C)(C)COP(=O)([O-])OP(=O)([O-])OC[C@H]1O[C@@H](n2cnc3c(N)ncnc32)[C@H](O)[C@@H]1OP(=O)([O-])[O-]
- S-adenosyl-L-methionine [S-adenosyl-L-methionine zwitterion]: CHEBI:59789; formula C15H23N6O5S, charge 1; SMILES C[S+](CC[C@H]([NH3+])C(=O)[O-])C[C@H]1O[C@@H](n2cnc3c(N)ncnc32)[C@H](O)[C@@H]1O
Right side:
- N-isovaleryl-L-homoserine lactone: CHEBI:74958; formula C9H15NO3, charge 0; SMILES CC(C)CC(=O)N[C@H]1CCOC1=O
- S-methyl-5'-thioadenosine [5'-S-methyl-5'-thioadenosine]: CHEBI:17509; formula C11H15N5O3S, charge 0; SMILES CSC[C@H]1O[C@@H](n2cnc3c(N)ncnc32)[C@H](O)[C@@H]1O
- CoA [coenzyme A(4−)]: CHEBI:57287; formula C21H32N7O16P3S, charge -4; SMILES CC(C)(COP(=O)([O-])OP(=O)([O-])OC[C@H]1O[C@@H](n2cnc3c(N)ncnc32)[C@H](O)[C@@H]1OP(=O)([O-])[O-])[C@@H](O)C(=O)NCCC(=O)NCCS
- H(+) [hydron]: CHEBI:15378; formula H, charge 1; SMILES [H+]
Reaction SMILES (left to right): CC(C)CC(=O)SCCNC(=O)CCNC(=O)[C@H](O)C(C)(C)COP(=O)([O-])OP(=O)([O-])OC[C@H]1O[C@@H](N2C=NC3=C2N=CN=C3N)[C@H](O)[C@@H]1OP(=O)([O-])[O-].C[S+](CC[C@H]([NH3+])C(=O)[O-])C[C@H]1O[C@@H](N2C=NC3=C2N=CN=C3N)[C@H](O)[C@@H]1O>>CC(C)CC(=O)N[C@H]1CCOC1=O.CSC[C@H]1O[C@@H](N2C=NC3=C2N=CN=C3N)[C@H](O)[C@@H]1O.CC(C)(COP(=O)([O-])OP(=O)([O-])OC[C@H]1O[C@@H](N2C=NC3=C2N=CN=C3N)[C@H](O)[C@@H]1OP(=O)([O-])[O-])[C@@H](O)C(=O)NCCC(=O)NCCS.[H+]
Status: approved, chemically balanced.
Cross-references: MetaCyc RXN-14718; KEGG R10526

Enzymes curated in Swiss-Prot (1 proteins, 1 organisms):
- Bradyrhizobium diazoefficiens (strain JCM 10833 / BCRC 13528 / IAM 13628 / NBRC 14792 / USDA 110): bjaI, Isovaleryl-homoserine lactone synthase (Q89VI2; experimental; PMID:21949379)

Literature: PMID:21949379
